MNXR146250: alcohol dehydrogenase

Reaction: NADH (MNXM10) + retinal (MNXM1105989) + H(+) (MNXM1) = retinol (MNXM729111) + NAD(+) (MNXM8)
Mass and charge balanced.
Compounds:
- NADH (MNXM10; chebi:57945), C21H27N7O14P2, charge -2, SMILES NC(=O)C1=CN([C@@H]2O[C@H](COP(=O)([O-])OP(=O)([O-])OC[C@H]3O[C@@H](N4C=NC5=C4N=CN=C5N)[C@H](O)[C@@H]3O)[C@@H](O)[C@H]2O)C=CC1
- retinal (MNXM1105989; chebi:15035), C20H28O, charge 0, SMILES CC(C=CC=C(C)C=CC1=C(C)CCCC1(C)C)=CC=O
- H(+) (MNXM1; mnx:PROTON), H, charge 1, SMILES [H+]
- retinol (MNXM729111; chebi:50211), C20H30O, charge 0, SMILES CC(C=CC1=C(C)CCCC1(C)C)=CC=CC(C)=CCO
- NAD(+) (MNXM8; chebi:57540), C21H26N7O14P2, charge -1, SMILES NC(=O)C1=CC=C[N+]([C@@H]2O[C@H](COP(=O)([O-])OP(=O)([O-])OC[C@H]3O[C@@H](N4C=NC5=C4N=CN=C5N)[C@H](O)[C@@H]3O)[C@@H](O)[C@H]2O)=C1
EC numbers: 1.1.1.1 (alcohol dehydrogenase); 1.1.1.105 (all-trans-retinol dehydrogenase (NAD(+)))

The same reaction in each source database:
- SABIO-RK 2114: NAD+ + Retinol = NADH + H+ + all-trans-Retinal
